DeSanto-Shinawi syndrome
KEGG disease H02103
Category: Chromosomal abnormality

DeSanto-Shinawi syndrome is characterised by facial dysmorphism, eye abnormalities, developmental delay, behavioral abnormalities, and hypotonia. Recent case reports of patients have implicated overlapping deletions encompassing 10p11.23 in the specific features of this disease. And it has been suggested that WAC loss-of-function mutations are responsible for most of those phenotypic features.

## Genes
* WAC (WW domain containing adaptor with coiled-coil)

## Classification
* Human diseases in ICD-11 classification > 20 Developmental anomalies > Chromosomal anomalies, excluding gene mutations > LD44  Deletions of the autosomes

## Cross-references
* ICD-11: LD44.A1
* OMIM: 616708

## References
* DeSanto C et al. WAC loss-of-function mutations cause a recognisable syndrome characterised by dysmorphic features, developmental delay and hypotonia and recapitulate 10p11.23  microdeletion syndrome. J Med Genet 52:754-61 (2015) doi:10.1136/jmedgenet-2015-103069
* Okamoto N et al. Deletion at chromosome 10p11.23-p12.1 defines characteristic phenotypes with marked midface retrusion. J Hum Genet 57:191-6 (2012) doi:10.1038/jhg.2011.154
